Pathway: N-acetylmuramate degradation
Organism: Streptomyces coelicolor (strain ATCC BAA-471 / A3(2) / M145)

Class: Amino-sugar metabolism

Member: N-acetylmuramic acid 6-phosphate etherase, gene murQ (SCO4307), UniProt Q9KXT4, EC 4.2.1.126
  N-acetyl-D-muramate 6-phosphate + H2O = N-acetyl-D-glucosamine 6-phosphate + (R)-lactate [RHEA:26410]
  Function: Specifically catalyzes the cleavage of the D-lactyl ether substituent of MurNAc 6-phosphate, producing GlcNAc 6-phosphate and D-lactate.
  Evidence for the pathway: by sequence model
